GMP biosynthesis in Streptococcus thermophilus (strain ATCC BAA-250 / LMG 18311)

Class: Purine metabolism

Sub-pathway: GMP from XMP (L-Gln route)
Step 1 of 1: GMP synthase [glutamine-hydrolyzing], gene guaA (stu0886), UniProt Q5M4P4, EC 6.3.5.2
  XMP + L-glutamine + ATP + H2O = GMP + L-glutamate + AMP + diphosphate + 2 H(+) [RHEA:11680]
  Evidence for the pathway: by sequence model
